Gluconeogenesis in Salmonella typhimurium (strain LT2 / SGSC1412 / ATCC 700720)

Class: Carbohydrate biosynthesis

Member: Fructose-1,6-bisphosphatase class 1, gene fbp (STM4415), UniProt Q8ZK67, EC 3.1.3.11
  beta-D-fructose 1,6-bisphosphate + H2O = beta-D-fructose 6-phosphate + phosphate [RHEA:11064]
  Cofactors: Mg(2+)
  Location: Cytoplasm
  Evidence for the pathway: by sequence model
Member: Phosphoenolpyruvate carboxykinase (ATP), gene pckA (STM3500), UniProt P41033, EC 4.1.1.49
  oxaloacetate + ATP = phosphoenolpyruvate + ADP + CO2 [RHEA:18617]
  Cofactors: Mn(2+)
  Regulation: Allosterically activated by calcium.
  Location: Cytoplasm
  Function: Involved in the gluconeogenesis. Catalyzes the conversion of oxaloacetate (OAA) to phosphoenolpyruvate (PEP) through direct phosphoryl transfer between the nucleoside triphosphate and OAA.
  Evidence for the pathway: by sequence model
Member: Glucose-6-phosphate isomerase, gene pgi (STM4221), UniProt Q8ZKI4, EC 5.3.1.9
  alpha-D-glucose 6-phosphate = beta-D-fructose 6-phosphate [RHEA:11816]
  Location: Cytoplasm
  Function: Catalyzes the reversible isomerization of glucose-6-phosphate to fructose-6-phosphate.
  Evidence for the pathway: by sequence model
Member: Triosephosphate isomerase, gene tpiA (STM4081), UniProt Q8ZKP7, EC 5.3.1.1
  D-glyceraldehyde 3-phosphate = dihydroxyacetone phosphate [RHEA:18585]
  Location: Cytoplasm
  Evidence for the pathway: by sequence model
